# Zalospirone hydrochloride (USAN)
KEGG drug D06354

Properties:
* Formula: C24H29N5O2. HCl
* Exact mass: 455.2088
* Mol weight: 455.98

Efficacy:
* Antianxiety, Serotonin 5-HT1A receptor agonist

Targets:
* HTR1A

Pathways of the targets:
* Neuroactive ligand-receptor interaction (hsa04080)
* Serotonergic synapse (hsa04726)

Classification:
* Target-based classification of drugs > G Protein-coupled receptors > Rhodopsin family > Serotonin > HTR1A

Comment:
* Buspirone derivative

Cross-references:
* CAS: 114374-97-9
* PubChem: 47208011
* LigandBox: D06354
